Possible Homo sapiens genes, matched automatically to the figure's text: CYLD, FADD, TRADD, TRAF2, TRAF5, MLKL

Caption: After TNFα binds to TNFR1, it forms a TNFR1 signaling complex by recruiting TRADD, RIP1, and TRAF2/5, activating downstream signaling pathways such as NF-/documentclass[12pt]{minimal} /usepackage{amsmath} /usepackage{wasysym} /usepackage{amsfonts} /usepackage{amssymb} /usepackage{amsbsy} /usepackage{mathrsfs} /usepackage{upgreek} /setlength{/oddsidemargin}{-69pt} /begin{document}$$/kappa$$/end{document}κB. The complexes of TRADD, RIP1, and TRAF2 proteins dissociate from receptors and recruit other proteins to compose distinct secondary complexes to regulate apoptosis and necroptosis. Among them, apoptosis is mainly initiated by the recruitment of FADD, which recruits and activates caspase 8 to cause apoptosis, while necroptosis requires the activation of RIP3 and the recruitment of downstream MLKL proteins. Phosphorylated MLKL proteins migrate to the cell membrane, causing K+ efflux and Na+ influx
Paper: Cell death in tumor microenvironment: an insight for exploiting novel therapeutic approaches. Wenxin Wang, et al. Cell Death Discov. 2025;11(NA). PMC11894105, F3
Pathway figure: TNF-induced necroptosis signaling pathway
